A KEGG ortholog group

Diseases:
Cleft palate, cardiac defects, and mental retardation (H02394)

Functional classification:
KEGG Orthology (KO) > Brite Hierarchies > Protein families: genetic information processing > Transcription factors
Transcription factors > Eukaryotic type > Helix-turn-helix > Homeo domain only, MEIS

Name of this ortholog: homeobox protein Meis2
KEGG ortholog K16670
Symbol: MEIS2

Genes in model organisms:
Homo sapiens (human): MEIS2
Mus musculus (house mouse): Meis2
Rattus norvegicus (rat): Meis2
Danio rerio (zebrafish): meis2a, meis2b

References:
Yang Y et al. Three-amino acid extension loop homeodomain proteins Meis2 and TGIF differentially regulate transcription. J Biol Chem 275:20734-41 (2000) PMID:10764806
Moens CB and Selleri L. Hox cofactors in vertebrate development. Dev Biol 291:193-206 (2006) PMID:16515781
